MNXR159681: reaction in the MetaNetX namespace

Reaction: Myristoyl-CoA (MNXM1093407) + Sn-glycerol-3-phosphate (MNXM1094126) = 1-tetradecanoyl-sn-glycerol 3-phosphate (MNXM1094277) + CoA (MNXM727276)
Not balanced or not checked.

The same reaction in each source database:
- BiGG MGTD: Coenzyme A + 1-tetradecanoyl-sn-glycerol 3-phosphate = Sn-glycerol-3-phosphate + Myristoyl-CoA
